Relations of Homo sapiens DUT in Comparative Toxicogenomics Database, through Pathway Commons
Pathway Commons computed the links between genes from records about chemicals. Many just mean that two genes share a chemical or a treatment in the cited papers.

DUT has its expression controlled by FGF2 [PMID 37664457]; NOG [PMID 27188386]; TP53 [PMID 19015155].
DUT has its state changed by ABCC2 [PMID 19015155, 34252480]; AQP7 [PMID 11972053, 32406909]; AQP9 [PMID 11972053, 19341753, 32406909]; AS3MT [PMID 28537708, 32406909]; CTSL [PMID 23968587, 32406909]; GSTO1 [PMID 16930657, 32406909]; OGA; PNP [PMID 12928150, 19248796, 32406909]; SLC22A2 [PMID 19015155, 34252480]; SLC22A4 [PMID 19015155, 34252480]; SLC22A5 [PMID 19015155, 34252480]; SLC31A1 [PMID 15634647, 16847145, 19015155]; SLC47A1 [PMID 19015155, 19172157]; SLCO1B1 [PMID 16479312, 32406909].
DUT is affected by 14-Deoxy-11,12-didehydroandrographolide [PMID 22101062]; 17beta-estradiol [PMID 19167446]; 2,3,7,8-tetrachlorodibenzodioxine [PMID 21570461, 22574217, 26377647, 34747641]; 2-methylcholine [PMID 21179406]; 4-hydroxyphenyl retinamide [PMID 16671099]; 5-fluorouracil [PMID 16557594]; Copper [PMID 20971185]; Delta(9)-tetrahydrocannabinol [PMID 18454173]; Enterolactone [PMID 19167446]; FR900359 [PMID 37730182]; Gold [PMID 25523186]; N(alpha)-methyl-L-tryptophan [PMID 31054353]; N-acetyl-L-cysteine [PMID 18078828]; N-methyl-N'-nitro-N-nitrosoguanidine [PMID 21658424]; Resveratrol [PMID 19167446, 23557933]; acrylamide [PMID 32763439]; aflatoxin B1 [PMID 21641981, 27153756]; all-trans-retinoic acid [PMID 33167477]; amiodarone [PMID 19774075]; arsenite(3-) [PMID 32406909]; atrazine [PMID 22378314]; benzo[a]pyrene [PMID 17942131, 21632981]; benzo[a]pyrene diol epoxide I [PMID 20018196]; bisphenol A [PMID 30903817, 37567409]; bufalin [PMID 23091618].
DUT is affected by butan-1-ol [PMID 29432896]; calcitriol [PMID 21592394]; carbamazepine [PMID 24752500, 25979313]; cisplatin [PMID 21858171]; cobalt dichloride [PMID 19320972, 19376846]; copper(II) sulfate [PMID 19549813]; coumarin [PMID 35688186]; coumestrol [PMID 19167446]; cyclosporin A [PMID 17942131, 20106945, 25562108]; diclofenac [PMID 24752500]; dorsomorphin [PMID 27188386]; enzyme inhibitor [PMID 23301498]; formaldehyde [PMID 23649840]; gold molecular entity [PMID 34973136]; ivermectin [PMID 32959892]; methylmercury chloride [PMID 28001369]; ouabain [PMID 17268060]; oxaliplatin [PMID 19015155, 25729387]; paracetamol [PMID 17562736, 25704631]; perfluorooctanoic acid [PMID 26879310]; phenobarbital [PMID 19159669, 23091169]; piroxicam [PMID 21858171]; sodium arsenite [PMID 28595984, 34032870]; sunitinib [PMID 31533062]; tert-butyl hydroperoxide [PMID 15336504].
DUT is affected by testosterone [PMID 21592394]; thapsigargin [PMID 22378314]; tunicamycin [PMID 22378314]; urethane [PMID 28818685]; valproic acid [PMID 17292431, 23179753, 25979313, 26272509, 27188386, 28001369].
DUT is in a complex with G3BP1; SP1; TP53.